References for The K+-selective Channel in Endosomes and Lysosomes (KEL) Family (TC 1.A.78)

Cang, C., K. Aranda, Y.J. Seo, B. Gasnier, and D. Ren. (2015). TMEM175 Is an Organelle K+ Channel Regulating Lysosomal Function. Cell 162: 1101-1112.
Feng, T., H. Zheng, Z. Zhang, P. Fan, and X. Yang. (2024). Mechanism and therapeutic targets of the involvement of a novel lysosomal proton channel TMEM175 in Parkinson's disease. Ageing Res Rev 100: 102373.
Jing, C.C., X.G. Luo, H.G. Cui, F.R. Li, P. Li, E.Z. Jiang, Y. Ren, and H. Pang. (2015). Screening of polymorphisms located in the FGF20 and TMEM175 genes in North Chinese Parkinson''s disease patients. Genet Mol Res 14: 13679-13687.
Jinn, S., R.E. Drolet, P.E. Cramer, A.H. Wong, D.M. Toolan, C.A. Gretzula, B. Voleti, G. Vassileva, J. Disa, M. Tadin-Strapps, and D.J. Stone. (2017). TMEM175 deficiency impairs lysosomal and mitochondrial function and increases α-synuclein aggregation. Proc. Natl. Acad. Sci. USA. [Epub: Ahead of Print]
Krohn, L., T.N. Öztürk, B. Vanderperre, B. Ouled Amar Bencheikh, J.A. Ruskey, S.B. Laurent, D. Spiegelman, R.B. Postuma, I. Arnulf, M.T.M. Hu, Y. Dauvilliers, B. Högl, A. Stefani, C.C. Monaca, G. Plazzi, E. Antelmi, L. Ferini-Strambi, A. Heidbreder, U. Rudakou, V. Cochen De Cock, P. Young, P. Wolf, P. Oliva, X.K. Zhang, L. Greenbaum, C. Liong, J.F. Gagnon, A. Desautels, S. Hassin-Baer, J.Y. Montplaisir, N. Dupré, G.A. Rouleau, E.A. Fon, J.F. Trempe, G. Lamoureux, R.N. Alcalay, and Z. Gan-Or. (2020). Genetic, Structural, and Functional Evidence Link TMEM175 to Synucleinopathies. Ann Neurol 87: 139-153.
Lee, C., J. Guo, W. Zeng, S. Kim, J. She, C. Cang, D. Ren, and Y. Jiang. (2017). The lysosomal potassium channel TMEM175 adopts a novel tetrameric architecture. Nature 547: 472-475.
Lynch, C.I., G. Klesse, S. Rao, S.J. Tucker, and M.S.P. Sansom. (2021). Water Nanoconfined in a Hydrophobic Pore: Molecular Dynamics Simulations of Transmembrane Protein 175 and the Influence of Water Models. ACS Nano. [Epub: Ahead of Print]
Oh, S., F. Marinelli, W. Zhou, J. Lee, H.J. Choi, M. Kim, J.D. Faraldo-Gómez, and R.K. Hite. (2022). Differential ion dehydration energetics explains selectivity in the non-canonical lysosomal K channel TMEM175. Elife 11:.
Oh, S., J. Lee, H.J. Choi, S. Kim, V. Sapuru, M. Kim, and R.K. Hite. (2024). Discovery of Selective Inhibitors for the Lysosomal Parkinson''s Disease Channel TMEM175. J. Am. Chem. Soc. 146: 23230-23239.
Oh, S., N. Paknejad, and R.K. Hite. (2020). Gating and selectivity mechanisms for the lysosomal K channel TMEM175. Elife 9:.
Oh, S., R. Stix, W. Zhou, J.D. Faraldo-Gómez, and R.K. Hite. (2022). Mechanism of 4-aminopyridine inhibition of the lysosomal channel TMEM175. Proc. Natl. Acad. Sci. USA 119: e2208882119.
Pergel, E., I. Veres, G.I. Csigi, and G. Czirják. (2021). Translocation of TMEM175 Lysosomal Potassium Channel to the Plasma Membrane by Dynasore Compounds. Int J Mol Sci 22:.
Schulze, T., O. Rauh, G. Thiel, N. Fertig, A. Bazzone, and C. Grimm. (2025). Unraveling pH Regulation of TMEM175, an Endolysosomal Cation Channel With a Role in Parkinson's Disease. J Cell Physiol 240: e70008.
Tang, T., B. Jian, and Z. Liu. (2023). Transmembrane Protein 175, a Lysosomal Ion Channel Related to Parkinson''s Disease. Biomolecules 13:.
Wang, J., X. Sun, L. Cheng, M. Qu, C. Zhang, X. Li, and L. Zhou. (2025). What We Know About TMEM175 in Parkinson''s Disease. CNS Neurosci Ther 31: e70195.
Wie, J., Z. Liu, H. Song, T.F. Tropea, L. Yang, H. Wang, Y. Liang, C. Cang, K. Aranda, J. Lohmann, J. Yang, B. Lu, A.S. Chen-Plotkin, K.C. Luk, and D. Ren. (2021). A growth-factor-activated lysosomal K channel regulates Parkinson's pathology. Nature 591: 431-437.
Wu, L., Y. Lin, J. Song, L. Li, X. Rao, W. Wan, G. Wei, F. Hua, and J. Ying. (2023). TMEM175: A lysosomal ion channel associated with neurological diseases. Neurobiol Dis 185: 106244. [Epub: Ahead of Print]
Wu, Y., M. Xu, P. Wang, A.K.R. Syeda, P. Huang, and X.P. Dong. (2022). Lysosomal potassium channels. Cell Calcium 102: 102536. [Epub: Ahead of Print]
Zhang, H.Y., Y. Tian, H.Y. Shi, Y. Cai, and Y. Xu. (2023). The critical role of the endolysosomal system in cerebral ischemia. Neural Regen Res 18: 983-990.